Regulon: Crp regulon
Species: Bacteroides cellulosilyticus DSM 14838
Database: RegPrecise 3
Regulator family: CRP
Regulator locus tag: BACCELL_03476
Regulog: Crp - Bacteroidaceae
Regulator type: Transcription factor
Regulation mode: activator
Size: 31 genes in 11 operons
Method: comparative genomics reconstruction; positions are relative to the first gene's start codon

Regulated operons:
Operon pflB-pflA
  Site: TTTTATGTCGTACAACATAAAA at -107 (score 6)
  pflB (BACCELL_03929): Pyruvate formate-lyase (EC 2.3.1.54)
  pflA (BACCELL_03928): Pyruvate formate-lyase activating enzyme (EC 1.97.1.4)
Operon susC_Crp-3-susD_Crp-3-BACCELL_03482-PF00722-PF00933
  Site: TTCTATGTTCTATAACATGCAA at -225 (score 5.4)
  susC_Crp-3 (BACCELL_03480): TonB-dependent outer membrane transporter of oligosaccharides
  susD_Crp-3 (BACCELL_03481): Outer membrane polysaccharide binding protein for oligosaccharides
  BACCELL_03482: Galactose-binding domain-like
  PF00722 (BACCELL_03483): Glycoside hydrolase, family 16
  PF00933 (BACCELL_03484): Glycoside hydrolase, family 3
Operon crp-hex
  Site: ATTTGTGCTGTATAACACAGTT at -33 (score 4.7)
  crp (BACCELL_03476): transcriptional regulator, Crp/Fnr family
  hex (BACCELL_03475): Beta-hexosaminidase (EC 3.2.1.52)
Operon fucR
  Site: TTATATGCTGCAAAACATATCC at -124 (score 5.2)
  fucR (BACCELL_04988): Transcriptional regulator of fucose utilization, GntR family
Operon serB
  Site: TTTCATGTTATATAACATGTTT at -163 (score 5.5)
  serB (BACCELL_04825): Phosphoserine phosphatase (EC 3.1.3.3)
Operon susC_Rgu-1-susD_Rgu-1-BT4112
  Site: TTTTCTGTTATATAACATCATT at -184 (score 5.8)
  susC_Rgu-1 (BACCELL_03135): TonB-dependent outer membrane transporter of rhamnogalacturonan oligomers
  susD_Rgu-1 (BACCELL_03134): Outer membrane polysaccharide binding protein for rhamnogalacturonan oligomers
  BT4112 (BACCELL_03133): Predicted pectin lyase
Operon BACCELL_00794
  Site: TTTTATGTTATAAAACATATTT at -135 (score 6.1)
  BACCELL_00794: hypothetical protein
Operon araM-araP-araR-araD-araA-araB
  Site: TTTTATGTTACATAACATATAC at -105 (score 6)
  araM (BACCELL_05604): Aldose 1-epimerase (EC 5.1.3.3), L-arabinose mutarotase
  araP (BACCELL_05605): Predicted sodium-dependent arabinose transporter
  araR (BACCELL_05606): Predicted transcriptional regulator for arabinose utilization, NrtR family
  araD (BACCELL_05607): L-ribulose-5-phosphate 4-epimerase (EC 5.1.3.4)
  araA (BACCELL_05608): L-arabinose isomerase (EC 5.3.1.4)
  araB (BACCELL_05609): Ribulokinase (EC 2.7.1.16)
Operon xylR-xylB-xylA-xylE
  Site: AATAGTGCTTTATAACATAATA at -83 (score 4.9)
  xylR (BACCELL_04758): Predicted regulator of xylose utilization, NrtR family
  xylB (BACCELL_04759): Xylulose kinase (EC 2.7.1.17)
  xylA (BACCELL_04760): Xylose isomerase (EC 5.3.1.5)
  xylE (BACCELL_04761): D-xylose proton-symporter XylE
Operon PF01694-PF01694-PF03372-PF01432-secDF
  Sites: TAATATGTTACACAAAAGATAT at -196 (score 5); TTTTCTGTTATAGAACAGAATT at -62 (score 5.8)
  PF01694 (BACCELL_02471): Peptidase S54, rhomboid domain
  PF01694 (BACCELL_02470): Peptidase S54, rhomboid domain
  PF03372 (BACCELL_02469): Endonuclease/exonuclease/phosphatase
  PF01432 (BACCELL_02468): Peptidase M3A/M3B, thimet/oligopeptidase F
  secDF (BACCELL_02467): Preprotein translocase subunits SecD-SecF
Operon PF09719
  Sites: TTTTATGACATATAACATAAAA at -142 (score 5.6); TAATGTGTTATATAACATAAAT at -110 (score 5.8)
  PF09719 (BACCELL_04404): Putative redox-active protein (C_GCAxxG_C_C)
